Pathway figure: New additions to the Hippo pathway in flies (a) and man (b)
Paper: The Hippo tumor suppressor pathway: a report on ‘the second workshop on the Hippo tumor suppressor pathway'. H McNeill, et al. Cell Death Differ. 2011 Aug;18(8):1388-1390. PMC3172101, Figure 1
Possible Homo sapiens genes, matched automatically to the figure's text: CD44, WBP2, AMOT

Caption: New additions to the Hippo pathway in flies (a) and man (b). In white are components of the Hippo pathway familiar to attendees of the first Hippo workshop in 2009. In blue are new components reported at the second Hippo workshop in 2010, discussed in this report. Notable are the large number of components that function upstream of the core kinase cassette, including a number of junction-associated proteins (Amot, Aspp, Ajuba/Jub, ZO-2, Willin/FRMD6, α-catenin, Crumbs). Also notable are new kinases (Src, Abl, JNK) that modulate YAP/Yki signaling, as well as new transcriptional regulators (Wbp2, Wrn). In light blue are components introduced at the last meeting, but whose functions were further elucidated at the 2010 meeting (Kibra, RASSF). The diagrams are not complete, but highlight the new information shared at the latest meeting
